Receptor: SLITRK6
Organism: Homo sapiens
Protein name: SLIT and NTRK-like protein 6

Ligands in cell-cell communication lists:
1. PTPRD (Receptor-type tyrosine-protein phosphatase delta): listed by Cellinker (via LIANA)
2. PTPRS (Receptor-type tyrosine-protein phosphatase S): listed by Cellinker (via LIANA); most lists have ligand and receptor the other way round